Text mining of the figure suggests these Homo sapiens genes: GRB2, PTEN, PDK1, TOX2, TOX, CDC37, TSC1, BAD, TSC2, MDM2, RHEB, CTNNB1, NANOG, CCND1, MTOR, EIF4E

Caption: Differentially methylated promoter regions of genes in PI3K-Akt and NF-κB signaling pathways during acute malaria. Negatively selected monocytes were obtained from Kenyan children at presentation with acute uncomplicated malaria and 6 weeks following treatment (n = 8). Monocyte genomic DNA was isolated for DNA methylation analysis using the MethylationEPIC array, which measures methylation at over 850,000 sites across the genome (Illumina). Differential methylation between acute malaria and recovery samples was analyzed for single nucleotide positions, gene and promoter regions, and pathway enrichment using R/Bioconductor and the ChAMP package. UM = uncomplicated malaria.
Paper: Innate Immunity to Malaria, The Role of Monocytes. Katherine R. Dobbs, et al. Immunol Rev. ;293(1):8-24. PMC6986449, F2
Pathway figure: Differentially methylated promoter regions of genes in PI3K-Akt and NFKB signaling pathways during acute malaria
